Caption: The Vick and Zimmerman pathway leading to the synthesis of jasmonic acid, and the concurrent AOS and HPL reactions. Pathway intermediates are indicated as follows: 13-HPOT, (9Z11E15Z13S)-13-hydroperoxy-9,11,15-octadecatrienoic acid; EOT, 12,13(S)-epoxy-9(Z),11,15(Z)-octadecatrienoic acid; ODA, 12-oxo-cis-9-dodecenoic acid; OPDA, cis-(+)-12-oxophytodienoic acid. Enzymes are indicated as follows: AOC, allene oxide cyclase; AOS, allene oxide synthase; HPL, hydroperoxy lyase; LOX, 13-lipoxygenase. Note that EOT is short-lived and spontaneously disintegrates into volatile α-ketols and γ-ketols as well as racemic OPDA.
Paper: Substrate channeling in oxylipin biosynthesis through a protein complex in the plastid envelope of Arabidopsis thaliana. Stephan Pollmann, et al. J Exp Bot. 2019 Feb 15;70(5):1483-1495. PMC6411374, F1
Pathway figure: The Vick and Zimmerman pathway leading to the synthesis of jasmonic acid, and the concurrent AOS and HPL reactions
